Organism: Mus musculus

Ligands in cell-cell communication lists:
Angpt1 (Angiopoietin-1): listed by OmniPath ligrecextra; stimulation; PMID 20708158, 8980223, 9723709, 9204896, 12427764, 8980224, 21071413, 20651738, 20937382, 29106382, 28396397, 21858121, 23592718, 18988627, 23331499
Angpt2 (Angiopoietin-2): listed by OmniPath ligrecextra; stimulation; PMID 20708158, 9204896, 9723709, 16732286, 12427764, 21071413, 15893672, 20651738, 25237190, 28396397, 18988627, 23331499
Angpt4 (Angiopoietin-4): listed by OmniPath ligrecextra; stimulation; PMID 20708158, 10051567, 15284220, 21071413, 23331499, 9723709, 18988627
Angptl1 (Angiopoietin-related protein 1): listed by OmniPath ligrecextra; stimulation; PMID 10051567, 15284220, 23331499
Angptl2 (Angiopoietin-related protein 2): listed by OmniPath ligrecextra
Angptl3 (Angiopoietin-related protein 3): listed by OmniPath ligrecextra
Angptl4 (Angiopoietin-related protein 4): listed by OmniPath ligrecextra
Angptl6 (Angiopoietin-related protein 6): listed by OmniPath ligrecextra
Tie1 (Tyrosine-protein kinase receptor Tie-1): listed by OmniPath ligrecextra; inhibition; PMID 28396439, 10995770

Receptor: B1AWS8